MIBiG BGC0000318: cephalosporin, cefEFG genes

Organism: Acremonium chrysogenum ATCC 11550 (NCBI taxon 857340)
Biosynthetic class: NRPS, Type I
Locus: JPKY01000040.1, positions 130387-136157
Annotation: completeness unknown, quality questionable, entry retired (Missing publication).

Compounds
- cephalosporin, cefEFG genes: C15H21N3O7S, 387.1100 Da; SMILES C=C1CS[C@@H](N=C1C(=O)O)[C@@H](C(=O)O)NC(=O)CCCC[C@H](C(=O)O)N; database ids pubchem:25058126